Ortholog: membrane-bound hydrogenase subunit beta
KEGG ortholog K18017
Symbol: mbhK
EC: 1.12.7.2

[Reactions catalysed]
* 2 Reduced ferredoxin + 2 H+ <=> Hydrogen + 2 Oxidized ferredoxin (R00019)

[Functional classification]
* KEGG Orthology (KO) > Not Included in Pathway or Brite > Unclassified: metabolism > Enzymes with EC numbers
* Enzymes > 1. Oxidoreductases > 1.12  Acting on hydrogen as donor > 1.12.7  With an iron-sulfur protein as acceptor > 1.12.7.2  ferredoxin hydrogenase

[Cross-references]
* GO: 0008901

[References]
* Sapra R et al. Purification and characterization of a membrane-bound hydrogenase from the hyperthermophilic archaeon Pyrococcus furiosus. J Bacteriol 182:3423-8 (2000) doi:10.1128/JB.182.12.3423-3428.2000
